A human network variation map (an asterisk marks a variant)

Members:
Pyruvate oxidation (N01603): Pyruvate+Lipoyl-E2 -- PDH >> DLAT -> AcCoA+Dihydrolipoyl-E2
Citrate cycle, second carbon oxidation 1 (N01609): 2OG+Lipoyl-E2 -- OGDH >> DLST -> SucCoA+Dihydrolipoyl-E2
Dihydrolipoamide dehydrogenase (N01616): Dihydrolipoyl-E2 -- DLD -> Lipoyl-E2
Citrate cycle, first carbon oxidation (N01604): OA+AcCoA -- (CS,ACLY) >> ACO1/2 >> IDH -> 2OG
Citrate cycle, second carbon oxidation 2 (N01617): SucCoA -- SUCL >> SDH >> FH >> MDH1/2 -> OA
Glycolysis (N01606): PEP -- (PKLR,PKM) -> Pyruvate
Gluconeogenesis (N01605): Pyruvate -- PC -> OA -- MDH1/2 >> PCK1/2 -> PEP

This map is Citrate cycle and pyruvate metabolism.
KEGG network variation map nt06031, Homo sapiens
Category: Pathway view; Carbohydrate metabolism

Diseases:
Pyruvate dehydrogenase complex deficiency (H00072)
Diseases of the tricarboxylic acid cycle (H01022)

Cross-references:
PATH: hsa00020 hsa00620
MD: hsa_M00307 hsa_M00010 hsa_M00011
